Apoptosis-induced by calcium import into mitochondria at ER-mitochondria contact sites mediated by the ITPR1:HSPA9:VDAC1 complex (Human)
GO-CAM causal activity model. Organism: Homo sapiens.

Activities in causal order:
1. protein-macromolecule adaptor activity, enabled by HSPA9 [similarity: GO_REF:0000024]
   input: ITPR1 [GO_REF:0000024]; VDAC1 [GO_REF:0000024]
   occurs in: mitochondria-associated endoplasmic reticulum membrane contact site [GO_REF:0000024]
   part of: calcium import into the mitochondrion (part of positive regulation of apoptotic process) [GO_REF:0000024]
   directly positively regulates (+) step 3 (ITPR1 inositol 1,4,5-trisphosphate-gated calcium channel activity) [similarity: PMID 17178908]; step 2 (VDAC1 voltage-gated calcium channel activity) [similarity: PMID 17178908]

2. voltage-gated calcium channel activity, enabled by VDAC1 [similarity: GO_REF:0000024]
   calcium(2+) (located in cytoplasm) => calcium(2+) (located in mitochondrial intermembrane space) [PMID 11485562]
   occurs in: mitochondria-associated endoplasmic reticulum membrane contact site [GO_REF:0000024]
   part of: calcium import into the mitochondrion (part of positive regulation of apoptotic process) [GO_REF:0000024]

3. inositol 1,4,5-trisphosphate-gated calcium channel activity, enabled by ITPR1 [direct assay: PMID 36376291]
   calcium(2+) (located in endoplasmic reticulum lumen) => calcium(2+) (located in cytoplasm) [PMID 10620513]
   occurs in: mitochondria-associated endoplasmic reticulum membrane contact site [GO_REF:0000024]
   part of: calcium import into the mitochondrion (part of positive regulation of apoptotic process) [GO_REF:0000024]

4. calcium channel activity, enabled by MCU [direct assay: PMID 21685888]
   calcium(2+) (located in mitochondrial intermembrane space) => calcium(2+) (located in mitochondrial matrix) [PMID 21685888, PMID 29907098]
   occurs in: mitochondrial inner membrane [PMID 21685886]
   part of: calcium import into the mitochondrion (part of positive regulation of apoptotic process) [GO_REF:0000024]

Gene products: HSPA9, ITPR1, MCU, VDAC1